# Pirquinozol (USAN/INN)
KEGG drug D05516

[Properties]
Formula: C11H9N3O2
Exact mass: 215.0695
Mol weight: 215.21

[Efficacy]
Antiallergic

[Cross-references]
CAS: 65950-99-4
PubChem: 47207185
LigandBox: D05516
J-GLOBAL: J20.401C
